Relations of Homo sapiens SKIDA1 in Comparative Toxicogenomics Database, through Pathway Commons
This database curates links between chemicals and genes. Its gene-to-gene pairs are inferred by rule, often only because both genes are linked to the same chemical, so the cited papers may not show a direct effect.

SKIDA1 has its expression controlled by NOG [PMID 27188386].
SKIDA1 is affected by 2,3,7,8-tetrachlorodibenzodioxine [PMID 21632981]; N(alpha)-methyl-L-tryptophan [PMID 31054353]; acetaldehyde [PMID 23416264]; acrylamide [PMID 32763439]; aflatoxin B1 [PMID 27153756]; all-trans-retinoic acid [PMID 21934132]; benzo[a]pyrene [PMID 27901495]; bis(2-ethylhexyl) phthalate [PMID 31163220]; bisphenol A [PMID 31601247]; crocidolite asbestos [PMID 29523930]; cyclosporin A [PMID 20106945]; dorsomorphin [PMID 27188386]; fulvestrant [PMID 31601247]; lead(0) [PMID 28903495]; mercury dibromide [PMID 26272509, 27188386]; methylisothiazolinone [PMID 31629900]; mono(2-ethylhexyl) phthalate [PMID 36695872]; nickel atom [PMID 24768652, 25583101]; p-chloromercuribenzoic acid [PMID 26272509, 27188386]; paracetamol [PMID 29067470]; phenylmercury acetate [PMID 26272509, 27188386]; propanal [PMID 26079696]; quercetin [PMID 21632981]; rotenone [PMID 29955902]; silicon dioxide [PMID 25895662].
SKIDA1 is affected by sodium arsenite [PMID 34032870]; thapsigargin [PMID 29453283]; trichostatin A [PMID 26272509, 27188386]; tunicamycin [PMID 29453283]; urethane [PMID 28818685]; valproic acid [PMID 26272509, 27188386, 28001369, 29154799].